Reaction: 7,8-dihydro-D-neopterin 2'-phosphate (MNXM1363492) + H(+) (MNXM1) = 7,8-dihydroneopterin 2',3'-cyclic phosphate (MNXM1369077) + H2O (WATER)
Mass and charge balanced.

The same reaction in each source database:
- ModelSEED: H2O + 7,8-dihydroneopterin 2',3'-cyclic phosphate = H+ + 7,8-dihydro-D-neopterin 2'-phosphate

Names: RXN-12357.c; 7,8-dihydroneopterin 2',3'-cyclic phosphate 2'-phosphodiesterase

Source identifiers: ModelSEED rxn22816
MetaNetX MNXR196353
